# class b2 adhesion adhesion adgrd
Organism: Homo sapiens
Source: GPCRdb, functional category of intercellular communication
Parent category: receptor

Members (2):
1. ADGRD1, ADGRD2